MNXR154749: Transport of ArgValCys, Extracellular

Reaction: PMF [side 1] + Arginyl-Valyl-Cysteine [side 1] = PMF [side 2] + Arginyl-Valyl-Cysteine [side 2]
Mass and charge balanced. Transport between compartments.

The same reaction in each source database:
- BiGG ARGVALCYSt (Transport of ArgValCys, Extracellular): H+ [cytosol] + Arginyl-Valyl-Cysteine [cytosol] = H+ [extracellular] + Arginyl-Valyl-Cysteine [extracellular]
- VMH ARGVALCYSt: h [extracellular] + Arginyl-Valyl-Cysteine [extracellular] => h [cytosol] + Arginyl-Valyl-Cysteine [cytosol]
